Eri3 (MGI:MGI:2153887)
Organism: Mus musculus
Type: Gene Ontology causal activity model

Annotated activities:
- Eri3 has protein binding; input Prnp [PMID 11571277]
Other statements:
- Eri3 (located in plasma membrane) [PMID 11571277]